RHEA:45184: 5-[(5-phospho-1-deoxy-D-ribulos-1-ylimino)methylamino]-1-(5-phospho-beta-D-ribosyl)imidazole-4-carboxamide + NH4(+) = D-erythro-1-(imidazol-4-yl)glycerol 3-phosphate + 5-amino-1-(5-phospho-beta-D-ribosyl)imidazole-4-carboxamide + H2O + H(+)

Left side:
- 5-[(5-phospho-1-deoxy-D-ribulos-1-ylimino)methylamino]-1-(5-phospho-beta-D-ribosyl)imidazole-4-carboxamide [5-[(5-phospho-1-deoxy-D-ribulos-1-ylimino)methylamino]-1-(5-phospho-β-D-ribosyl)imidazole-4-carboxamide(4−)]: CHEBI:58525; formula C15H21N5O15P2, charge -4; SMILES NC(=O)c1ncn([C@@H]2O[C@H](COP(=O)([O-])[O-])[C@@H](O)[C@H]2O)c1NC=NCC(=O)[C@H](O)[C@H](O)COP(=O)([O-])[O-]
- NH4(+) [ammonium]: CHEBI:28938; formula H4N, charge 1; SMILES [NH4+]
Right side:
- D-erythro-1-(imidazol-4-yl)glycerol 3-phosphate [D-erythro-1-(imidazol-4-yl)glycerol 3-phosphate(2−)]: CHEBI:58278; formula C6H9N2O6P, charge -2; SMILES O=P([O-])([O-])OC[C@@H](O)[C@@H](O)c1c[nH]cn1
- 5-amino-1-(5-phospho-beta-D-ribosyl)imidazole-4-carboxamide [5-amino-1-(5-phospho-D-ribosyl)imidazole-4-carboxamide(2−)]: CHEBI:58475; formula C9H13N4O8P, charge -2; SMILES NC(=O)c1ncn([C@@H]2O[C@H](COP(=O)([O-])[O-])[C@@H](O)[C@H]2O)c1N
- H2O [water]: CHEBI:15377; formula H2O, charge 0; SMILES O
- H(+) [hydron]: CHEBI:15378; formula H, charge 1; SMILES [H+]
Reaction SMILES (left to right): NC(=O)C1=C(NC=NCC(=O)[C@H](O)[C@H](O)COP(=O)([O-])[O-])N([C@@H]2O[C@H](COP(=O)([O-])[O-])[C@@H](O)[C@H]2O)C=N1.[H][N+]([H])([H])[H]>>O=P([O-])([O-])OC[C@@H](O)[C@@H](O)C1=CNC=N1.[H][C@]1(COP(=O)([O-])[O-])O[C@@]([H])(N2C=NC(C(N)=O)=C2N)[C@H](O)[C@@H]1O.[H]O[H].[H+]
Status: approved, chemically balanced.
Cross-references: EcoCyc RXN-17900; MetaCyc RXN-17900
Comment: RHEA:45184 part-of RHEA:24793

Literature: PMID:11264293
